A KEGG ortholog group

Reactions catalysed:
Glutaryl-CoA + FAD <=> FADH2 + Crotonoyl-CoA + CO2 (R02487)
Glutaryl-CoA + Electron-transferring flavoprotein <=> Crotonoyl-CoA + Reduced electron-transferring flavoprotein + CO2 (R02488)
Glutaryl-CoA + Electron-transferring flavoprotein <=> Glutaconyl-1-CoA + Reduced electron-transferring flavoprotein (R10074)

Pathways:
Fatty acid degradation (map00071)
Lysine degradation (map00310)
Benzoate degradation (map00362)
Tryptophan metabolism (map00380)
Metabolic pathways (map01100)
Biosynthesis of secondary metabolites (map01110)
Microbial metabolism in diverse environments (map01120)

Modules:
Lysine degradation, lysine => saccharopine => acetoacetyl-CoA (M00032)
Lysine degradation, bacteria, L-lysine => glutarate => succinate/acetyl-CoA (M00957)

Diseases:
Glutaric acidemia (H00178)

Functional classification:
Enzymes > 1. Oxidoreductases > 1.3  Acting on the CH-CH group of donors > 1.3.8  With a flavin as acceptor > 1.3.8.6  glutaryl-CoA dehydrogenase (ETF)

This ortholog is glutaryl-CoA dehydrogenase.
KEGG ortholog K00252
Symbol: GCDH, gcdH
EC: 1.3.8.6

Genes in model organisms:
Homo sapiens (human): GCDH
Mus musculus (house mouse): Gcdh
Drosophila melanogaster (fruit fly): CG9547
Caenorhabditis elegans (nematode): F54D5.7
Rattus norvegicus (rat): Gcdh
Danio rerio (zebrafish): gcdha, gcdhb
Mycobacterium tuberculosis H37Rv: fadE7
Pseudomonas aeruginosa PAO1: gcdH

Cross-references:
COG: COG1960
GO: 0004361

References:
Rao KS et al. Kinetic mechanism of glutaryl-CoA dehydrogenase. Biochemistry 45:15853-61 (2006) doi:10.1021/bi0609016
